# Oxygenation: reactions of human microbiome metabolites

Source: MiMeDB, the Microbial Metabolites Database

## Reactions (main precursor => main product)
Indole => Indoxyl; enzyme: Indole-3-acetate monooxygenase; found in 2 microbes, among them Acinetobacter baumannii, Pseudomonas putida; source RHEA
Oxoglutaric acid => Succinic acid; enzyme: Alpha-ketoglutarate-dependent taurine dioxygenase; found in 1 microbe, among them Escherichia coli; source PathBank
FMNH2 => Flavin mononucleotide; enzyme: Alkanesulfonate monooxygenase; found in 1 microbe, among them Escherichia coli; source PathBank
Butanesulfonate => Flavin mononucleotide; enzyme: Alkanesulfonate monooxygenase; found in 1 microbe, among them Escherichia coli; source PathBank
Methanesulfonate => Flavin mononucleotide; enzyme: Alkanesulfonate monooxygenase; found in 1 microbe, among them Escherichia coli; source PathBank
trans-Cinnamic acid => cis-3-(3-Carboxyethenyl)-3,5-cyclohexadiene-1,2-diol; enzyme: 3-phenylpropionate/cinnamic acid dioxygenase subunit alpha; found in 1 microbe, among them Escherichia coli; source PathBank
2-Hydroxy-3-(4-hydroxyphenyl)propenoic acid => 2-Hydroxy-6-ketononatrienedioate; enzyme: 2,3-dihydroxyphenylpropionate/2,3-dihydroxicinnamic acid 1,2-dioxygenase; found in 1 microbe, among them Escherichia coli; source PathBank
Oxoglutaric acid => Adenine; enzyme: Alpha-ketoglutarate-dependent dioxygenase AlkB; found in 1 microbe, among them Escherichia coli; source PathBank
3-(2,3-Dihydroxyphenyl)propanoate => 2-Hydroxy-6-ketononadienedicarboxylate; enzyme: 2,3-dihydroxyphenylpropionate/2,3-dihydroxicinnamic acid 1,2-dioxygenase; found in 1 microbe, among them Escherichia coli; source PathBank
Uracil => Flavin mononucleotide; enzyme: Pyrimidine monooxygenase RutA; found in 1 microbe, among them Escherichia coli; source PathBank
trans-Cinnamic acid => Cis-3-(3-carboxyethyl)-3,5-cyclohexadiene-1,2-diol; enzyme: 3-phenylpropionate/cinnamic acid dioxygenase subunit alpha; found in 1 microbe, among them Escherichia coli; source PathBank
1,2-Dihydroxy-3-keto-5-methylthiopentene => Formic acid; enzyme: 1,2-dihydroxy-3-keto-5-methylthiopentene dioxygenase; found in 1 microbe; source PathBank
3-Hydroxyanthranilic acid => 2-Amino-3-carboxymuconic acid semialdehyde; enzyme: 3-hydroxyanthranilate 3,4-dioxygenase; found in 1 microbe
L-Kynurenine => L-3-Hydroxykynurenine; enzyme: Kynurenine 3-monooxygenase; found in 1 microbe; source PathBank
L-Tryptophan => N'-Formylkynurenine; enzyme: Indoleamine 2,3-dioxygenase; found in 1 microbe; source PathBank
L-Tryptophan => N'-Formylkynurenine; enzyme: Indoleamine 2,3-dioxygenase; found in 1 microbe
Oxoglutaric acid => Succinic acid; enzyme: Alpha-ketoglutarate-dependent sulfonate dioxygenase; found in 1 microbe; source PathBank
(1R,4R)-camphor => (1R,4R,5R)-5-hydroxycamphor; enzyme: Camphor 5-monooxygenase; found in 1 microbe; source RHEA
Tryptamine => 4-hydroxytryptamine; enzyme: Tryptamine 4-monooxygenase; found in 2 microbes, among them Psilocybe cyanescens, Psilocybe cubensis; source RHEA
FMNH2 => Flavin mononucleotide; enzyme: Alkanal monooxygenase beta chain; found in 19 microbes, among them Vibrio harveyi, Photobacterium leiognathi, Photobacterium phosphoreum, Photorhabdus luminescens, Aliivibrio fischeri, Vibrio cholerae; source RHEA
di-mu-Sulfido-diiron(1+) => di-mu-Sulfido-diiron(2+); enzyme: Ubiquinone biosynthesis monooxygenase COQ6, mitochondrial; found in 2 microbes, among them Saccharomyces cerevisiae, Schizosaccharomyces pombe; source RHEA
FMNH2 => Flavin mononucleotide; enzyme: Alkanesulfonate monooxygenase; found in 82 microbes, among them Escherichia coli, Acidovorax citrulli, Polaromonas naphthalenivorans, Yersinia pestis, Enterobacter sp. 638, mendocina, Pseudomonas putida, pseudotuberculosis, Cronobacter sakazakii, amyloliquefaciens, Citrobacter koseri, Serratia proteamaculans, Delftia acidovorans, Sorangium cellulosum, Burkholderia phymatum, Burkholderia phytofirmans, Ralstonia pickettii, tasmaniensis, Rhizobium etli, Rhodopseudomonas palustris, Cupriavidus taiwanensis, Methylobacterium chloromethanicum, Escherichia fergusonii, Azotobacter vinelandii, Variovorax paradoxus, Pectobacterium carotovorum, Erwinia pyrifoliae, Bacillus subtilis, Shigella flexneri, Ralstonia eutropha, Pseudomonas entomophila, Cupriavidus metallidurans, Burkholderia thailandensis, Burkholderia pseudomallei, Pseudomonas syringae, Bacillus licheniformis, Pectobacterium atrosepticum, Bradyrhizobium japonicum, Xanthomonas citri, Agrobacterium tumefaciens, Ralstonia solanacearum, Mesorhizobium japonicum, Pseudomonas aeruginosa, Pseudomonas sp.; source RHEA
FMNH2 => Flavin mononucleotide; enzyme: Alkanesulfonate monooxygenase; found in 1 microbe; source RHEA
4-Trimethylammoniobutanoic acid => Succinic acid; enzyme: Gamma-butyrobetaine dioxygenase; found in 2 microbes, among them Mesorhizobium japonicum; source RHEA
di-mu-Sulfido-diiron(1+) => di-mu-Sulfido-diiron(2+); enzyme: 20-oxo-5-O-mycaminosyltylactone 23-monooxygenase; found in 1 microbe, among them Streptomyces fradiae; source RHEA
Oxygen => Hydroxylamine; enzyme: Ammonia monooxygenase alpha subunit; found in 2 microbes, among them Nitrosomonas europaea; source RHEA
Ethylnitronate => Acetaldehyde; enzyme: Putative nitronate monooxygenase; found in 3 microbes, among them Saccharomyces cerevisiae, Neurospora crassa; source RHEA
alpha-Ketoglutarate => Formaldehyde; enzyme: Alpha-ketoglutarate-dependent dioxygenase AlkB homolog; found in 4 microbes, among them Caulobacter crescentus, Escherichia coli, Salmonella enterica; source RHEA
Methane => Methanol; enzyme: Particulate methane monooxygenase alpha subunit; found in 2 microbes, among them Methylococcus capsulatus; source RHEA
all-trans-4,4'-diapolycopene => all-trans-4,4'-diapolycopene-4,4'-dial; enzyme: 4,4'-diapolycopene oxygenase; found in 1 microbe, among them Methylomonas sp.; source RHEA
Pentalenene => di-mu-Sulfido-diiron(2+); enzyme: Pentalenene oxygenase; found in 1 microbe, among them Streptomyces avermitilis; source RHEA
Cholestenone => di-mu-Sulfido-diiron(2+); enzyme: Steroid C26-monooxygenase; found in 1 microbe; source RHEA
Cholestenone => di-mu-Sulfido-diiron(2+); enzyme: Steroid C26-monooxygenase; found in 1 microbe, among them Mycobacterium tuberculosis; source RHEA
di-mu-Sulfido-diiron(1+) => di-mu-Sulfido-diiron(2+); enzyme: Spheroidene monooxygenase; found in 1 microbe, among them Rhodobacter capsulatus; source RHEA
heme b => Formaldehyde; enzyme: Heme oxygenase (staphylobilin-producing) 2; found in 25 microbes, among them Staphylococcus aureus, Staphylococcus saprophyticus, Staphylococcus haemolyticus, Staphylococcus epidermidis; source RHEA
di-mu-Sulfido-diiron(1+) => di-mu-Sulfido-diiron(2+); enzyme: Cytochrome P450 monooxygenase PikC; found in 1 microbe, among them Streptomyces venezuelae; source RHEA
Oxygen => Water; enzyme: (3S)-3-amino-3-(3-chloro-4-hydroxyphenyl)propanoyl-[peptidyl-carrier protein SgcC2] monooxygenase; found in 1 microbe, among them Streptomyces globisporus; source RHEA
Androstenedione => 9alpha-Hydroxy-androst-4-ene-3,17-dione; enzyme: 3-ketosteroid-9-alpha-monooxygenase, oxygenase component; found in 1 microbe, among them Mycobacterium tuberculosis; source RHEA
FMNH2 => Flavin mononucleotide; enzyme: Long-chain alkane monooxygenase; found in 1 microbe, among them thermodenitrificans; source RHEA
Hydrogen Ion => Water; enzyme: 3-hydroxy-4-methyl-anthranilyl-[aryl-carrier protein] 5-monooxygenase; found in 1 microbe, among them Streptosporangium sibiricum; source RHEA
Tetracycline => 11a-Hydroxytetracycline; enzyme: Flavin-dependent monooxygenase; found in 4 microbes, among them Mycobacterium abscessus, Bacteroides fragilis, Sphingobacterium sp. PM2-P1-29, Bacteroides thetaiotaomicron; source RHEA
Cholestenone => di-mu-Sulfido-diiron(2+); enzyme: Steroid C26-monooxygenase; found in 5 microbes; source RHEA
butachlor => di-mu-Sulfido-diiron(2+); enzyme: Chloroacetanilide N-alkylformylase, oxygenase component; found in 1 microbe; source RHEA
alachlor => di-mu-Sulfido-diiron(2+); enzyme: Chloroacetanilide N-alkylformylase, oxygenase component; found in 1 microbe; source RHEA
Tricosanoic acid => di-mu-Sulfido-diiron(2+); enzyme: Chloroacetanilide N-alkylformylase, oxygenase component; found in 1 microbe; source RHEA
heme b => Carbon monoxide; enzyme: Heme oxygenase PigA; found in 3 microbes, among them Pseudomonas aeruginosa, Helicobacter pylori, Vibrio cholerae; source RHEA
heme b => Carbon monoxide; enzyme: Heme oxygenase PigA; found in 2 microbes, among them Pseudomonas aeruginosa, Vibrio cholerae; source RHEA
heme b => mycobilin a; enzyme: Heme oxygenase (mycobilin-producing); found in 2 microbes, among them Mycobacterium tuberculosis; source RHEA
heme b => mycobilin b; enzyme: Heme oxygenase (mycobilin-producing); found in 2 microbes, among them Mycobacterium tuberculosis; source RHEA
Hydrogen Ion => Pyrocatechol; enzyme: 2-halobenzoate 1,2-dioxygenase large subunit; found in 2 microbes, among them Burkholderia cepacia; source RHEA
FMNH2 => Flavin mononucleotide; enzyme: 4-(gamma-L-glutamylamino)butanoyl-[BtrI acyl-carrier protein] monooxygenase BtrO; found in 2 microbes, among them Bacillus circulans; source RHEA
all-trans-4,4'-diaponeurosporene => 4,4'-Diaponeurosporen-4-al; enzyme: 4,4'-diaponeurosporene oxygenase; found in 12 microbes, among them Staphylococcus aureus, Staphylococcus haemolyticus, Methylomonas sp.; source RHEA
cyclooctat-9-en-7-ol => cyclooctat-9-ene-5,7-diol; enzyme: Cyclooctat-9-en-7-ol 5-monooxygenase; found in 1 microbe; source RHEA
di-mu-Sulfido-diiron(1+) => di-mu-Sulfido-diiron(2+); enzyme: Ubiquinone biosynthesis monooxygenase COQ6, mitochondrial; found in 1 microbe, among them Saccharomyces cerevisiae; source RHEA
alpha-N-dichloroacetyl-p-aminophenylserinol => Chloramphenicol; enzyme: Alpha-N-dichloroacetyl-p-aminophenylserinol N-oxygenase; found in 1 microbe, among them Streptomyces venezuelae; source RHEA
4-Aminobenzoate => 4-nitrobenzoic acid; enzyme: 4-aminobenzoate N-oxygenase; found in 1 microbe; source RHEA
Hydrogen Ion => Water; enzyme: Flavin-dependent monooxygenase; found in 4 microbes, among them Mycobacterium abscessus, Bacteroides fragilis, Sphingobacterium sp. PM2-P1-29, Bacteroides thetaiotaomicron; source RHEA
Oxytetracycline => 11a-Hydroxy-oxytetracycline; enzyme: Flavin-dependent monooxygenase; found in 2 microbes, among them Bacteroides fragilis, Bacteroides thetaiotaomicron; source RHEA
Hydrogen Ion => Carbon monoxide; enzyme: Flavin-dependent monooxygenase; found in 3 microbes, among them unidentified prokaryotic organism, Legionella longbeachae; source RHEA
Hydrogen Ion => Water; enzyme: FAD-dependent monooxygenase aptC; found in 1 microbe; source RHEA